CYLC2 (Homo sapiens): relations recorded in Comparative Toxicogenomics Database

CYLC2 is affected by 2-palmitoylglycerol [PMID 37199045]; aflatoxin B1 [PMID 28458013]; raloxifene hydrochloride [PMID 19429434]; silicon dioxide [PMID 34973136]; tamoxifen [PMID 19429434].